Curated chemical-gene interactions, Comparative Toxicogenomics Database
Organism: Mus musculus

Interactions in context:
- [the compound results in decreased activity of NOS2 protein] which results in increased susceptibility to Norepinephrine (PMID 16424707)

Effects on cell and tissue processes:
- [the compound results in decreased activity of NOS2 protein] affects the reaction [Norepinephrine results in increased cardiac muscle contraction], in Heart (PMID 16424707)
- [the compound results in decreased activity of NOS2 protein] affects the reaction [Norepinephrine results in increased regulation of heart rate], in Heart (PMID 16424707)

Compound: GW 274150 (MeSH C409004)
